Regulon: AP5 regulon
Species: Candida glabrata CBS138
Database: YEASTRACT+
Systematic name: CAGL0K08756g
Targets: 22 genes: 13 with DNA binding evidence, 16 with expression evidence, 7 with both
Sign: positive means that the factor raises the gene's expression

ChIP (direct evidence; Merhej 2015, PMID 25732006). Strain CBS138. Condition: Iron excess. Genes positively regulated (2):
CCC1, CAGL0L11990g

ChIP (direct evidence; PMID 27242683). Strain CBS138. Condition: Iron excess. Genes bound (12):
ACO1, CCC1, SDH2, CAGL0E05676g, CAGL0G03905g, CAGL0G08041g, CAGL0G08063g, GRX4, CAGL0G08173g, CAGL0J09680g, CAGL0L01111g, GLT1

ChIP (direct evidence; PMID 28615656). Strain CBS138. Condition: YPD. Genes bound (1):
GRX4

Microarray analysis - wt vs TF mutant (indirect evidence; Merhej 2015, PMID 25732006). Strain CBS138. Condition: Iron excess. Genes positively regulated (2):
CCC1, CAGL0L11990g

Microarray analysis - wt vs TF mutant (indirect evidence; PMID 27242683). Strain CBS138. Condition: Iron excess. Genes positively regulated (6):
ACO1, CAGL0G03905g, CAGL0G08041g, CAGL0G08129g, GRX4, CAGL0J09680g

Microarray analysis - wt vs TF mutant (indirect evidence; PMID 27242683). Strain CBS138. Condition: Iron excess. Genes negatively regulated (7):
CAGL0H00418g, CAGL0H02563g, CAGL0H09658g, CAGL0I04906g, CAGL0K05813g, CAGL0K06033g, CAGL0M11104g

RT-PCR - wt vs TF mutant (indirect evidence; PMID 28615656). Strain CBS138. Condition: Iron excess (2mM FeSO4 for 30 min). Genes positively regulated (1):
GRX4

RT-PCR - wt vs TF mutant (indirect evidence; PMID 28615656). Strain CBS138. Condition: YPD. Genes positively regulated (1):
COX12
